MNXR111394: beta-N-acetylhexosaminidase

Reaction: N-acetyl-D-glucosamine (MNXM1105935) + G01391 (MNXM148299) = G13074 (MNXM148301) + H2O (WATER)
Not balanced or not checked.
Compounds:
- N-acetyl-D-glucosamine (MNXM1105935; chebi:506227), C8H15NO6, charge 0, SMILES CC(=O)N[C@H]1C(O)O[C@H](CO)[C@@H](O)[C@@H]1O
- G01391 (MNXM148299; keggG:G01391)
- G13074 (MNXM148301; keggG:G13074)
- H2O (WATER; mnx:WATER), H2O, charge 0, SMILES [H]O[H]
EC numbers: 3.2.1.52 (beta-N-acetylhexosaminidase)

The same reaction in each source database:
- KEGG R07809: G13074 + H2O <=> G01391 + N-Acetyl-D-glucosamine
